Reaction: UDP (MNXM1102128) + 1-18:2-2-16:0-digalactosyldiacylglycerol (MNXM9562) = UDP-alpha-D-galactose (MNXM1104754) + 1-(9Z,12Z,15Z)-octadecatrienoyl-2-(7Z,10Z,13Z)-hexadecatrienoyl-3-O-(beta-D-galactosyl)-sn-glycerol (MNXM62079)
Not balanced or not checked.
Compounds:
- UDP (MNXM1102128; chebi:58223), C9H11N2O12P2, charge -3, SMILES O=C1C=CN([C@@H]2O[C@H](COP(=O)([O-])OP(=O)([O-])[O-])[C@@H](O)[C@H]2O)C(=O)N1
- 1-18:2-2-16:0-digalactosyldiacylglycerol (MNXM9562; metacycM:CPD-8161), C49H88O15, charge 0, SMILES CCCCC/C=C\C/C=C\CCCCCCCC(=O)OC[C@H](CO[C@@H]1O[C@H](CO[C@@H]2O[C@H](CO)[C@H](O)[C@H](O)[C@H]2O)[C@H](O)[C@H](O)[C@H]1O)OC(=O)CCCCCCCCCCCCCCC
- UDP-alpha-D-galactose (MNXM1104754; chebi:66914), C15H22N2O17P2, charge -2, SMILES O=C1C=CN([C@@H]2O[C@H](COP(=O)([O-])OP(=O)([O-])O[C@H]3O[C@H](CO)[C@H](O)[C@H](O)[C@H]3O)[C@@H](O)[C@H]2O)C(=O)N1
- 1-(9Z,12Z,15Z)-octadecatrienoyl-2-(7Z,10Z,13Z)-hexadecatrienoyl-3-O-(beta-D-galactosyl)-sn-glycerol (MNXM62079; chebi:90552), C43H70O10, charge 0, SMILES CC/C=C\C/C=C\C/C=C\CCCCCCCC(=O)OC[C@H](CO[C@@H]1O[C@H](CO)[C@H](O)[C@H](O)[C@H]1O)OC(=O)CCCCC/C=C\C/C=C\C/C=C\CC

The same reaction in each source database:
- ModelSEED: UDP-galactose + 8 H+ + 1-(9Z,12Z,15Z-octadecatrienoyl)-2-(7Z,10Z,13Z-hexadecatrienoyl)-3-O-beta-D-galactosyl-sn-glycerol = UDP + 1-18:2-2-16:0-digalactosyldiacylglycerol

Names: Digalactosyldiacylglycerol synthase; RXN-1225.c.chlamyexp.CPD-2190_CPD-8161; digalactosyldiacylglycerol synthase
EC numbers: 2.4.1.241 (digalactosyldiacylglycerol synthase)
Source identifiers: ModelSEED rxn38927
MetaNetX MNXR182617
